2,3,4,5-tetrabromopyrrole biosynthetic gene cluster from Pseudoalteromonas piscicida (MIBiG BGC0001463)

Organism: Pseudoalteromonas piscicida (NCBI taxon 43662)
Biosynthetic class: other
Locus: KT808878.1. Evidence linking the locus to the compound: Enzymatic assays; Heterologous expression
Annotation: completeness complete, quality questionable.

Compounds
2,3,4,5-tetrabromopyrrole: also called tetrabromopyrrole; C4HBr4N; moieties Pyrrole ring; SMILES C1(=C(NC(=C1Br)Br)Br)Br; bioactivity: inhibitor, signalling; structure evidence: MS/MS [doi:10.1073/pnas.1519695113]; database ids chemspider:3797328

Genes, in cluster order
bmp10 (AME30282.1; 411 aa, - strand): ferredoxin reductase. predicted role: biosynthetic, additional; domains Pyr_redox_2
bmp9 (AME30283.1; 106 aa, - strand): ferredoxin
bmp1 (AME30284.1; 357 aa, + strand): prolyl acyl carrier protein-thioesterase didomain. predicted role: biosynthetic, additional; domain order PP-binding
bmp2 (AME30285.1; 406 aa, + strand): pyrrole halogenase. predicted role: biosynthetic, additional; domains Pyr_redox_2, Trp_halogenase
bmp3 (AME30286.1; 380 aa, + strand): proline dehydrogenase. predicted role: biosynthetic, additional; domains Acyl-CoA_dh_N, Acyl-CoA_dh_M, Acyl-CoA_dh_1
bmp4 (AME30287.1; 496 aa, + strand): L-proline adenyl transferase. predicted role: biosynthetic, additional; domain order AMP-binding

References: PMID 27001835, PMID 24974229, PMID 27676265, PMID 29617551, doi:10.1073/pnas.1519695113